Organism: Chlorobium luteolum (strain DSM 273 / BCRC 81028 / 2530) (Pelodictyon luteolum)

Member: Lipoprotein signal peptidase, gene lspA (Plut_0482), UniProt Q3B5L1, EC 3.4.23.36
  Release of signal peptides from bacterial membrane prolipoproteins. Hydrolyzes -Xaa-Yaa-Zaa-|-(S,diacylglyceryl)Cys-, in which Xaa is hydrophobic (preferably Leu), and Yaa (Ala or Ser) and Zaa (Gly or Ala) have small, neutral side chains.
  Location: Cell inner membrane; Multi-pass membrane protein
  Evidence for the pathway: by sequence model

Pathway: lipoprotein biosynthesis (signal peptide cleavage) (protein modification) in Chlorobium luteolum (strain DSM 273 / BCRC 81028 / 2530) (Pelodictyon luteolum).
